Pathway figure: Phosphatidylethanolamine (PE) is being synthesized by the induction of PC N-methyltransferase, PS decarboxylase and CDP-ethanolamine pathway
Paper: Lipid composition of the cancer cell membrane. Wojciech Szlasa, et al. J Bioenerg Biomembr. 2020;52(5):321-342. PMC7520422, F5

Caption: Phosphatidylethanolamine (PE) is being synthesized by the induction of PC N-methyltransferase, PS decarboxylase and CDP-ethanolamine pathway. The increased PE content in cell membrane leads to the activation of PEBP, which desensitizes the cell from the proapoptotic signals. Conversely, PE directly modulates the chaperone functions of the membrane-associated proteins. PC - phosphatidylcholine, PS - phosphatidylserine, PEBP – phosphatidylethanolamine binding protein.
